SahR - Oceanospirillales/Alteromonadales
Oceanospirillales/Alteromonadales, RegPrecise 3

Biological process: Methionine metabolism
Effector: S-adenosylhomocysteine
Regulator family: ArsR
Regulator type: Transcription factor
Regulation mode: repressor
Genomes: Marinobacter aqueolei (4 genes); Saccharophagus degradans 2-40 (5 genes); Oceanobacter sp. RED65 (4 genes); Marinobacter sp. ELB17 (4 genes); Reinekea sp. MED297 (2 genes); Hahella chejuensis KCTC 2396 (4 genes); Teredinibacter turnerae T7901 (5 genes); Alcanivorax borkumensis SK2 (4 genes); Cellvibrio japonicus Ueda107 (5 genes)
Most common sites: ATATCAAAATATTTTGATAT, ATATCAAAAAATTTTGATAT, ATATCAAAAACTTTTGATAT, AAATCGAAATATTTTGATAT, ATATCAATATTTTTTGATAT, ATATCAAAAAACTTTGATAT

Regulated gene orthologs, most conserved first:
- sahR (Transcriptional regulator of methionine metabolism, ArsR family): 9 of 9 genomes (Maqu_3041, Sde_0471, RED65_14437, MELB17_04857, MED297_05504, HCH_01534, TERTU_3975, ABO_2616, CJA_0208)
- metK (S-adenosylmethionine synthetase (EC 2.5.1.6)): 8 of 9 genomes (Maqu_3042, Sde_0470, RED65_14442, MELB17_04852, HCH_01533, TERTU_3976, ABO_2617, CJA_0207)
- ahcY (Adenosylhomocysteinase (EC 3.3.1.1)): 8 of 9 genomes (Maqu_3043, Sde_0469, RED65_14447, MELB17_04847, HCH_01532, TERTU_3977, ABO_2618, CJA_0206)
- metF (5,10-methylenetetrahydrofolate reductase (EC 1.5.1.20)): 8 of 9 genomes (Maqu_3044, Sde_0468, RED65_14452, MELB17_04842, HCH_01531, TERTU_3978, ABO_2619, CJA_0205)
- metH (5-methyltetrahydrofolate--homocysteine methyltransferase (EC 2.1.1.13)): 4 of 9 genomes (Sde_2010, MED297_01810, TERTU_2126, CJA_2542)
